# Serine hydroxymethyltransferase, cytosolic (SHM2, YLR058C, UniProt P37291); also called SHMT, Glycine hydroxymethyltransferase, Serine methylase

Organism: Saccharomyces cerevisiae S288C
EC: 2.1.2.1
Location: Cytoplasm
General function: Involved in catalytic activity
Specific function: Interconversion of serine and glycine

## Pathways
glycine metabolism (PW002398); serine metabolism (PW002402); Cyanoamino acid metabolism (ec00460); Glycine, serine and threonine metabolism (ec00260); Methane metabolism (ec00680); One carbon pool by folate (ec00670)

## Metabolites
Glycine; L-Serine; Tetrahydrofolic acid; 5,10-Methylene-THF; 5,6,7,8-Tetrahydrofolic acid; (6R)-5,10-methylenetetrahydrofolic acid; water

## Gene Ontology
Function: glycine hydroxymethyltransferase activity; binding; cofactor binding; pyridoxal phosphate binding; catalytic activity; transferase activity; transferase activity, transferring one-carbon groups; methyltransferase activity
Process: cellular metabolic process; cellular amino acid and derivative metabolic process; cellular amino acid metabolic process; serine family amino acid metabolic process; glycine metabolic process; L-serine metabolic process; metabolic process

## References
PMID 8132653, PMID 9169871, PMID 9509572, PMID 14562106, PMID 18407956